Candidate Homo sapiens genes, from OCR of the figure and alias matching: LRP5, LRP6, TAB1, SMURF2, MKKS, RUNX2, HDAC4, DLX5, SMURF1, APC, CTNNB1

Caption: The contribution of various long non-coding RNAs and microRNAs in osteogenic pathways. Numerous lncRNAs and miRNAs have been shown to engage in different osteogenic pathways including BMP, transforming growth factor-β (TGF-β), and Wnt/β-catenin cascades, leading osteogenic differentiation in BMSCs. The binding between BMP and TGF-β with receptors activates SMAD-dependent and SMAD-independent cascades. SMAD2/3 (R-SMAD) is phosphorylated through the TGF-β SMAD-dependent signaling pathway. R-SMAD (phosphorylated) potentially interacts with SMAD4 and enters the nucleus. Further, R-SMAD and SMAD4 with CBP and P300 co-activators influence RUNX2 expression. Within the nucleus, R-SMAD interacts with HDAC4/5 and inhibits RUNX2 expression. Interestingly, non-phosphorylated R-SMAD is broken down by ubiquitination. Several ncRNAs including lncH19-miR-675 and lncH19-miR-675 positively regulate TGF-β SMAD-dependent pathways while lncHOTAIR-miR-17-5p regulates negatively. Significantly, Smurf1/2 and SMAD6/7 express inhibitory action in the BMP SMAD-dependent cascade (R-SMAD and SMAD1/5/8). Specifically, ncRNAs including lncKCNQ1OT1-miR-320a, lncKCNQ1OT1-miR-214, lncNEAT1-miR-29b-3p, and lncLOC103691336-miR138-5p are associated with BMSC growth and differentiation. Moreover, the SMAD-independent signaling event encourages the phosphorylation of RUNX2, DLX5, and OSX. The phosphorylation of RUNX2, DLX5, and OSX is significantly favored by lncHULC-miR-195, lncH19-miR-188, lncMALAT1-miR-143, and lncMALAT1-miR-34c axes. The Wnt/β-catenin pathway induces osteogenic differentiation in BMSCs through β-catenin transportation into the nucleus and following target gene expression. The Wnt/β-catenin pathway is positively regulated by lncLINC00707-miR-370-3p, lncH19-miR-141, lncHULC-miR-195, lncLINC00707-miR-145, lncLINC-ROR- miR-138, lncFAM83H-AS1-miR-541-3p, and miR-145. In RUNX2, lncXIXT-miRNA-30a-5p, and lncDGCR5-miR-30d-5p are the positive regulators while lncMEG3-miR-133a-3p inhibits RUNX2 expression.
Paper: Differential Expression of Non-Coding RNAs in Stem Cell Development and Therapeutics of Bone Disorders. Anurag Mishra, et al. Cells. 2023 Apr;12(8). PMC10137108, F1
Pathway figure: Contribution of various long non-coding RNAs and microRNAs in osteogenic pathways
